Transcription factor: NR3C1 (nuclear receptor subfamily 3 group C member 1)
Species: Homo sapiens
Database: CollecTRI
Content: signed transcription factor to target gene interactions collected from curated and text-mined resources

Activated targets (140):
- IL17A (interleukin 17A): GEREDB; PMID 20003332
- G6PC1 (glucose-6-phosphatase catalytic subunit 1): ExTRI, NTNU curated, SIGNOR; PMID 16037130, 22457708, 26652733
- CYP19A1 (cytochrome P450 family 19 subfamily A member 1): ExTRI, GEREDB, NTNU curated, TRRUST; PMID 10715546, 15072557, 16740737, 22705581, 2347895, 3347052
- CEBPD (CCAAT enhancer binding protein delta): SIGNOR; PMID 10649448, 1840554
- PDK4 (pyruvate dehydrogenase kinase 4): ExTRI, NTNU curated; PMID 15047604
- TSC22D3 (TSC22 domain family member 3): ExTRI, GOA, NTNU curated, SIGNOR; PMID 17081986, 21641918, 22771494, 23183181, 23717665, 9430225
- LAD1 (ladinin 1): GEREDB; PMID 16239257
- HSD3B2 (hydroxy-delta-5-steroid dehydrogenase, 3 beta- and steroid delta-isomerase 2): ExTRI, NTNU curated; PMID 12429139, 23831357
- PNMT (phenylethanolamine N-methyltransferase): ExTRI, NTNU curated; PMID 12021400, 15240394, 19539715, 9795195
- RASD1 (ras related dexamethasone induced 1): ExTRI, NTNU curated; PMID 22700767
- GH1 (growth hormone 1): ExTRI, NTNU curated; PMID 22160539, 3018491
- ABCG2 (ATP binding cassette subfamily G member 2 (JR blood group)): GEREDB; PMID 18524938, 18692485
- TH (tyrosine hydroxylase): ExTRI, GEREDB, NTNU curated; PMID 19476543
- NCOA1 (nuclear receptor coactivator 1): SIGNOR; PMID 9590696
- VDR (vitamin D receptor): GEREDB; PMID 20885999
- ORM1 (orosomucoid 1): ExTRI, NTNU curated; PMID 16095699, 3804995, 8441418, 9428795, 9872941
- DPAGT1 (dolichyl-phosphate N-acetylglucosaminephosphotransferase 1): GEREDB; PMID 12649593
- IL7R (interleukin 7 receptor): ExTRI, NTNU curated; PMID 15944284
- HNF4A (hepatocyte nuclear factor 4 alpha): NTNU curated, SIGNOR; PMID 17978169, 24399729
- IRS2 (insulin receptor substrate 2): ExTRI, NTNU curated; PMID 10077005
- RXRA (retinoid X receptor alpha): GEREDB, SIGNOR; PMID 10860926, 12573484
- PCK1 (phosphoenolpyruvate carboxykinase 1): ExTRI, NTNU curated, SIGNOR; PMID 11069927, 11333185, 11557972, 12560325, 16100117, 17095578, 26652733
- CYP2B6 (cytochrome P450 family 2 subfamily B member 6): ExTRI, GEREDB, NTNU curated; PMID 11093784, 12695351, 14683479, 19702527
- TIMELESS (timeless circadian regulator): SIGNOR; PMID 19805059
- NTS (neurotensin): ExTRI, GEREDB, NTNU curated; PMID 7476995
- RHOB (ras homolog family member B): GEREDB; PMID 19278840
- ANXA1 (annexin A1): ExTRI, NTNU curated; PMID 17785822
- ABCG4 (ATP binding cassette subfamily G member 4): ExTRI, NTNU curated; PMID 16254209
- NR2F2 (nuclear receptor subfamily 2 group F member 2): SIGNOR; PMID 14739255
- PTGS1 (prostaglandin-endoperoxide synthase 1): ExTRI, NTNU curated, TRRUST; PMID 18599619, 19570036
- TIMP1 (TIMP metallopeptidase inhibitor 1): GEREDB; PMID 19629637
- SLC1A2 (solute carrier family 1 member 2): GEREDB; PMID 16079146
- KLF9 (KLF transcription factor 9): SIGNOR; PMID 27777311
- PER2 (period circadian regulator 2): SIGNOR; PMID 19805059
- IFNG (interferon gamma): GEREDB; PMID 20003332
- CYP3A5 (cytochrome P450 family 3 subfamily A member 5): ExTRI, NTNU curated; PMID 12538830
- RPS6KA3 (ribosomal protein S6 kinase A3): TRRUST; PMID 11705993
- TLR2 (toll like receptor 2): ExTRI, NTNU curated; PMID 15143169
- KLF15 (KLF transcription factor 15): ExTRI, NTNU curated, SIGNOR; PMID 20956975, 23508109
- CLDN5 (claudin 5): ExTRI, GEREDB, NTNU curated; PMID 18501346
- GLCCI1 (glucocorticoid induced 1): NTNU curated; PMID 8843413
- S100P (S100 calcium binding protein P): ExTRI, NTNU curated, TRRUST; PMID 20155429, 21751241
- IGFBP1 (insulin like growth factor binding protein 1): ExTRI, NTNU curated; PMID 18483179, 23161582, 9369450
- CSN2 (casein beta): ExTRI, NTNU curated; PMID 10418993, 11158330, 11287629, 12954634, 16965262, 16973758, 23313770, 9252424, 9343435, 9973262
- KCNN2 (potassium calcium-activated channel subfamily N member 2): GEREDB; PMID 17396235
- TAT (tyrosine aminotransferase): ExTRI, GEREDB, NTNU curated, TRRUST; PMID 12815172, 15310238, 15459252, 18177856, 22465009, 8094667, 9210406
- CAV1 (caveolin 1): GEREDB; PMID 17537407
- FOXO3 (forkhead box O3): SIGNOR; PMID 22848740
- ADM (adrenomedullin): GEREDB; PMID 7895664
- LAMB1 (laminin subunit beta 1): ExTRI, NTNU curated; PMID 8869109
- CD40LG (CD40 ligand): GEREDB; PMID 11160161
- NFIL3 (nuclear factor, interleukin 3 regulated): ExTRI, NTNU curated, SIGNOR; PMID 19805059, 23425966
- TGFBR2 (transforming growth factor beta receptor 2): GEREDB; PMID 16887915, 19278840
- PRKCG (protein kinase C gamma): GEREDB; PMID 16319314
- CYP27A1 (cytochrome P450 family 27 subfamily A member 1): ExTRI, NTNU curated; PMID 18817892
- TNFRSF11B (TNF receptor superfamily member 11b): GEREDB; PMID 16614077
- LRRK2 (leucine rich repeat kinase 2): ExTRI, NTNU curated; PMID 24064060
- CYP2A6 (cytochrome P450 family 2 subfamily A member 6): ExTRI, GEREDB, NTNU curated; PMID 17978169, 19702528
- OCLN (occludin): ExTRI, GEREDB, NTNU curated; PMID 18501346, 18782596
- PPARG (peroxisome proliferator activated receptor gamma): ExTRI, NTNU curated, SIGNOR; PMID 10649448, 11279134, 24811171, 27777311, 8754811
- HP (haptoglobin): ExTRI, GEREDB, NTNU curated; PMID 20155810, 9169415
- RARG (retinoic acid receptor gamma): GEREDB; PMID 20885999
- SIRT1 (sirtuin 1): ExTRI, NTNU curated; PMID 21390332
- BAD (BCL2 associated agonist of cell death): TRRUST; PMID 17496926
- GLUL (glutamate-ammonia ligase): ExTRI, GEREDB, NTNU curated; PMID 7838155, 8094246, 9022717
- LTBR (lymphotoxin beta receptor): ExTRI, NTNU curated; PMID 11399522
- HSD11B1 (hydroxysteroid 11-beta dehydrogenase 1): ExTRI, NTNU curated; PMID 12390875, 17951535
- MT1A (metallothionein 1A): ExTRI, NTNU curated; PMID 9705897
- SGK1 (serum/glucocorticoid regulated kinase 1): ExTRI, NTNU curated, SIGNOR; PMID 15793248, 16533503, 16690749, 23991167
- BRCA1 (BRCA1 DNA repair associated): ExTRI, NTNU curated, TRRUST; PMID 22328717
- FOXO1 (forkhead box O1): GEREDB; PMID 19059383, 20079455
- CALD1 (caldesmon 1): ExTRI, GEREDB, NTNU curated, TRRUST; PMID 18772142, 19564873
- NFKBIA (NFKB inhibitor alpha): ExTRI, NTNU curated, SIGNOR; PMID 11694573, 12361720, 15879558, 7569975
- IRAK3 (interleukin 1 receptor associated kinase 3): SIGNOR; PMID 25585690
- TERF1 (telomeric repeat binding factor 1): ExTRI, NTNU curated; PMID 23342266
- CCN2 (cellular communication network factor 2): GEREDB; PMID 17602195
- POT1 (protection of telomeres 1): ExTRI, NTNU curated; PMID 23342266
- NR1I3 (nuclear receptor subfamily 1 group I member 3): DoRothEA-A, GEREDB, HTRI; PMID 12511605, 15382119, 16608920, 19630272
- TINF2 (TERF1 interacting nuclear factor 2): ExTRI, NTNU curated; PMID 23342266
- CXCL5 (C-X-C motif chemokine ligand 5): CytReg; PMID 25064128
- ADIPOR2 (adiponectin receptor 2): ExTRI, GEREDB, NTNU curated; PMID 16609881
- KLF5 (KLF transcription factor 5): SIGNOR; PMID 27777311
- SHBG (sex hormone binding globulin): GEREDB; PMID 8136309
- NOTCH4 (notch receptor 4): ExTRI, NTNU curated; PMID 17220278
- CYP2C9 (cytochrome P450 family 2 subfamily C member 9): ExTRI, NTNU curated; PMID 11679585, 17572486, 19702536, 24960263
- FGG (fibrinogen gamma chain): GEREDB; PMID 11222746
- CDKN1C (cyclin dependent kinase inhibitor 1C): ExTRI, NTNU curated; PMID 12790805
- DUSP1 (dual specificity phosphatase 1): ExTRI, HTRI, NTNU curated; PMID 17513787, 18682532, 20858750, 23572530, 24418482
- MAOA (monoamine oxidase A): ExTRI, GOA, NTNU curated, TRRUST; PMID 16728402
- ASAH2 (N-acylsphingosine amidohydrolase 2): GEREDB; PMID 20375982
- AGT (angiotensinogen): ExTRI, NTNU curated; PMID 15630592, 15854165, 17475670, 20978123
- NPPA (natriuretic peptide A): ExTRI, GEREDB, NTNU curated; PMID 1835978, 8780246, 9171949
- IL10 (interleukin 10): ExTRI, NTNU curated; PMID 23667643
- RLN2 (relaxin 2): DoRothEA-A, ExTRI, HTRI, NTNU curated, TRRUST; PMID 15149733, 19289144
- INSR (insulin receptor): ExTRI, NTNU curated; PMID 7815387
- FCGR1A (Fc gamma receptor Ia): ExTRI, NTNU curated; PMID 10820245
- ABCB1 (ATP binding cassette subfamily B member 1): GEREDB; PMID 17572486, 18524938
- DHRS9 (dehydrogenase/reductase 9): GEREDB; PMID 9495812
- TNFRSF11A (TNF receptor superfamily member 11a): GEREDB; PMID 16614077
- SLC6A2 (solute carrier family 6 member 2): ExTRI, NTNU curated; PMID 21883217
- IL4 (interleukin 4): CytReg; PMID 10623828
- TGM1 (transglutaminase 1): GEREDB; PMID 1356818
- EPO (erythropoietin): ExTRI, NTNU curated; PMID 20631191
- GOT1 (glutamic-oxaloacetic transaminase 1): ExTRI, NTNU curated; PMID 15331759, 19087426
- CDKN1A (cyclin dependent kinase inhibitor 1A): ExTRI, GEREDB, NTNU curated, TRRUST; PMID 10413457, 11080152, 12969137, 15466360, 17989362, 9442037, 9873044
- SLC10A2 (solute carrier family 10 member 2): ExTRI, GEREDB, NTNU curated, TRRUST; PMID 14684580, 16123152
- SERPINB3 (serpin family B member 3): ExTRI, NTNU curated; PMID 9458711
- AHR (aryl hydrocarbon receptor): ExTRI, NTNU curated; PMID 18086832
- CCR2 (C-C motif chemokine receptor 2): GEREDB; PMID 18477503
- BAX (BCL2 associated X, apoptosis regulator): TRRUST; PMID 17496926
- CCL2 (C-C motif chemokine ligand 2): CytReg; PMID 27076634
- CEBPA (CCAAT enhancer binding protein alpha): SIGNOR; PMID 11279134, 27777311
- BCL2L1 (BCL2 like 1): ExTRI, NTNU curated; PMID 12637494, 21723861
- UGT1A1 (UDP glucuronosyltransferase family 1 member A1): ExTRI, GEREDB, NTNU curated, SIGNOR, TRRUST; PMID 15557560, 16817017, 18172616, 19541828
- S100A10 (S100 calcium binding protein A10): ExTRI, NTNU curated; PMID 18440154, 21367534
- EGFR (epidermal growth factor receptor): GEREDB; PMID 20885999
- FBXO32 (F-box protein 32): GEREDB; PMID 18615595, 19059383
- TNFSF11 (TNF superfamily member 11): GEREDB; PMID 16614077
- IL13 (interleukin 13): CytReg; PMID 18028994
- CSF2 (colony stimulating factor 2): CytReg, ExTRI, NTNU curated; PMID 11509589, 15826950
- NR1H3 (nuclear receptor subfamily 1 group H member 3): ExTRI, NTNU curated; PMID 14680824
- CYP3A4 (cytochrome P450 family 3 subfamily A member 4): ExTRI, NTNU curated; PMID 10772626, 11602528, 17572486, 18805405, 7499421
- PER1 (period circadian regulator 1): SIGNOR; PMID 19805059
- HSD11B2 (hydroxysteroid 11-beta dehydrogenase 2): ExTRI, NTNU curated, TRRUST; PMID 17551100
- CYP2C19 (cytochrome P450 family 2 subfamily C member 19): ExTRI, NTNU curated; PMID 12869636
- CEBPB (CCAAT enhancer binding protein beta): SIGNOR; PMID 27777311
- SCNN1A (sodium channel epithelial 1 subunit alpha): DoRothEA-A, ExTRI, GEREDB, HTRI, NTNU curated, TRRUST; PMID 10212217, 10419459, 11266509, 11390395
- SULT1A1 (sulfotransferase family 1A member 1): ExTRI, NTNU curated; PMID 11454732, 14570770
- LYZ (lysozyme): GEREDB; PMID 2762116
- SERPINB5 (serpin family B member 5): GEREDB, NTNU curated; PMID 17016446, 2005127
- AR (androgen receptor): ExTRI, NTNU curated; PMID 11181525, 12742828
- SLC2A5 (solute carrier family 2 member 5): ExTRI, NTNU curated; PMID 21222652
- ADRB1 (adrenoceptor beta 1): ExTRI, NTNU curated; PMID 11476950
- TRIM63 (tripartite motif containing 63): ExTRI, GEREDB, NTNU curated, SIGNOR; PMID 18612045, 18615595
- CHRNA7 (cholinergic receptor nicotinic alpha 7 subunit): ExTRI, NTNU curated; PMID 15147903
- SLC10A1 (solute carrier family 10 member 1): ExTRI, NTNU curated; PMID 16123152
- CPB2 (carboxypeptidase B2): ExTRI, NTNU curated; PMID 12645517
- LMO3 (LIM domain only 3): GOA; PMID 23823477
- LCN2 (lipocalin 2): GEREDB; PMID 19124469
- ACO1 (aconitase 1): ExTRI, NTNU curated; PMID 21359952

Repressed targets (66):
- TGFB1 (transforming growth factor beta 1): GEREDB; PMID 12902338
- GCH1 (GTP cyclohydrolase 1): GEREDB; PMID 14668561
- SELENOP (selenoprotein P): ExTRI, NTNU curated; PMID 19513589
- ESR1 (estrogen receptor 1): ExTRI, NTNU curated; PMID 12130562
- CDK6 (cyclin dependent kinase 6): TRRUST; PMID 9154817
- UCP1 (uncoupling protein 1): GEREDB; PMID 11254472
- INS (insulin): ExTRI, NTNU curated; PMID 17150186
- MDK (midkine): GEREDB; PMID 16534186
- STAT1 (signal transducer and activator of transcription 1): TRRUST; PMID 17016446
- ETS1 (ETS proto-oncogene 1, transcription factor): TRRUST; PMID 17016446
- SERPINE1 (serpin family E member 1): ExTRI, GEREDB, NTNU curated; PMID 10518526, 12902338, 16423881
- MYLK (myosin light chain kinase): ExTRI, NTNU curated; PMID 17068119
- SFTPA1 (surfactant protein A1): GEREDB; PMID 17003084, 18079322
- RUNX2 (RUNX family transcription factor 2): ExTRI, NTNU curated; PMID 22422618
- PRL (prolactin): ExTRI, NTNU curated; PMID 9426156
- JUN (Jun proto-oncogene, AP-1 transcription factor subunit): ExTRI, GEREDB, NTNU curated, SIGNOR; PMID 20499359, 2169353, 8639160, 9731701
- NFKB1 (nuclear factor kappa B subunit 1): SIGNOR, TRRUST; PMID 17016446, 8639160
- CCND3 (cyclin D3): TRRUST; PMID 9154817
- NOS2 (nitric oxide synthase 2): GEREDB; PMID 14630699, 8569701
- HSPA4 (heat shock protein family A (Hsp70) member 4): ExTRI, NTNU curated; PMID 14673132
- IL1B (interleukin 1 beta): CytReg, ExTRI, GEREDB, NTNU curated; PMID 18174358, 24500711, 27371733
- GSTA2 (glutathione S-transferase alpha 2): GEREDB; PMID 11502894
- IL11 (interleukin 11): ExTRI, NTNU curated; PMID 21931225
- NR1D1 (nuclear receptor subfamily 1 group D member 1): GEREDB; PMID 11014236
- IL6 (interleukin 6): CytReg, ExTRI, NTNU curated; PMID 11459775, 1871124, 19436110, 21474440, 2233715, 27371733, 8175711, 8290595
- TP53 (tumor protein p53): TRRUST; PMID 17016446
- SRF (serum response factor): TRRUST; PMID 17016446
- NR4A2 (nuclear receptor subfamily 4 group A member 2): SIGNOR; PMID 15591535
- AFP (alpha fetoprotein): ExTRI, GEREDB, NTNU curated; PMID 1708774, 1723485
- NR4A1 (nuclear receptor subfamily 4 group A member 1): SIGNOR; PMID 15591535
- CCND1 (cyclin D1): ExTRI, NTNU curated, TRRUST; PMID 16644723, 18097517
- NR3C2 (nuclear receptor subfamily 3 group C member 2): GEREDB; PMID 8382376
- PENK (proenkephalin): ExTRI, GEREDB, NTNU curated; PMID 7755638
- PLAU (plasminogen activator, urokinase): ExTRI, NTNU curated; PMID 18239069
- FASLG (Fas ligand): ExTRI, NTNU curated; PMID 16770006
- MMP3 (matrix metallopeptidase 3): GEREDB; PMID 18174358
- ATF2 (activating transcription factor 2): TRRUST; PMID 17016446
- ATP1B1 (ATPase Na+/K+ transporting subunit beta 1): DoRothEA-A, GEREDB, HTRI, SIGNOR, TRRUST; PMID 10329476, 11216640, 9694812
- ALOX15B (arachidonate 15-lipoxygenase type B): ExTRI, GEREDB, NTNU curated; PMID 20428779
- MUC5AC (mucin 5AC, oligomeric mucus/gel-forming): ExTRI, NTNU curated; PMID 16239644, 22798432
- HES1 (hes family bHLH transcription factor 1): ExTRI, GEREDB, NTNU curated; PMID 18762022
- CXCL8 (C-X-C motif chemokine ligand 8): CytReg, ExTRI, NTNU curated; PMID 15355994, 15879558, 1592440, 19307749, 21474440, 24500711, 27371733
- IL2 (interleukin 2): ExTRI, GEREDB, NTNU curated; PMID 2159467, 9510064
- POMC (proopiomelanocortin): ExTRI, NTNU curated; PMID 11174853, 15591535, 17043312, 2167656, 2586521, 2626052, 2998878, 3326882, 7894465, 8386673, 8994186
- TRH (thyrotropin releasing hormone): ExTRI, NTNU curated; PMID 20136691
- MMP9 (matrix metallopeptidase 9): ExTRI, GEREDB, NTNU curated; PMID 10597035, 15578335, 18722610, 9488041
- SERPINA6 (serpin family A member 6): GEREDB; PMID 10509797
- ELK1 (ETS transcription factor ELK1): TRRUST; PMID 17016446
- FOS (Fos proto-oncogene, AP-1 transcription factor subunit): ExTRI, GEREDB, NTNU curated; PMID 1314076, 16850320, 8036015, 8733011, 8890955, 9804760
- PTGS2 (prostaglandin-endoperoxide synthase 2): ExTRI, NTNU curated; PMID 10631313, 10701683, 10827178, 16198345, 18650268, 18657608, 18945810, 19797430, 9918831
- ABCA1 (ATP binding cassette subfamily A member 1): ExTRI, GEREDB, NTNU curated; PMID 16254209
- DEFB4B (defensin beta 4B): ExTRI, NTNU curated; PMID 17645739
- ICAM1 (intercellular adhesion molecule 1): ExTRI, NTNU curated; PMID 7659084
- SCARB1 (scavenger receptor class B member 1): ExTRI, NTNU curated; PMID 20463057
- BGLAP (bone gamma-carboxyglutamate protein): DoRothEA-A, ExTRI, HTRI, NTNU curated, TRRUST; PMID 2038339, 8213259, 8218210, 9303434, 9388207
- CDKN2A (cyclin dependent kinase inhibitor 2A): ExTRI, NTNU curated; PMID 21390332
- RELA (RELA proto-oncogene, NF-kB subunit): GEREDB; PMID 12734399, 9261164, 9442377
- KCNA3 (potassium voltage-gated channel subfamily A member 3): ExTRI, NTNU curated; PMID 24013726
- NR4A3 (nuclear receptor subfamily 4 group A member 3): SIGNOR; PMID 15591535
- CCL5 (C-C motif chemokine ligand 5): GEREDB; PMID 8977128
- CDK4 (cyclin dependent kinase 4): TRRUST; PMID 9154817
- CRH (corticotropin releasing hormone): ExTRI, NTNU curated; PMID 10517666, 15112058, 18006628, 22039522, 22232675, 23671328, 24065704, 24346134, 8491092, 9099914
- BCL2 (BCL2 apoptosis regulator): ExTRI, NTNU curated; PMID 10373553
- TNF (tumor necrosis factor): GEREDB; PMID 15289446, 15956716, 16557033
- PDX1 (pancreatic and duodenal homeobox 1): ExTRI, NTNU curated; PMID 23274887
- HTR1A (5-hydroxytryptamine receptor 1A): ExTRI, NTNU curated, TFactS; PMID 11278286

Targets with no sign in the literature, counted as activated by default (86):
- ABCC2 (ATP binding cassette subfamily C member 2): GEREDB; PMID 10526169
- ACAT1 (acetyl-CoA acetyltransferase 1): ExTRI, NTNU curated; PMID 15353128
- ALOX12 (arachidonate 12-lipoxygenase, 12S type): GEREDB; PMID 7575678
- AMACR (alpha-methylacyl-CoA racemase): GEREDB; PMID 17016446
- ANGPTL4 (angiopoietin like 4): ExTRI, NTNU curated; PMID 19628874
- ART3 (ADP-ribosyltransferase 3 (inactive)): GEREDB; PMID 17174066
- BDNF (brain derived neurotrophic factor): ExTRI, GEREDB, NTNU curated; PMID 12853419
- BMAL1 (basic helix-loop-helix ARNT like 1): ExTRI; PMID 19141540
- BNIP3 (BCL2 interacting protein 3): ExTRI, NTNU curated; PMID 17110051
- CCL11 (C-C motif chemokine ligand 11): CytReg, ExTRI, NTNU curated; PMID 15531761
- CCN5 (cellular communication network factor 5): ExTRI; PMID 22765757
- CFTR (CF transmembrane conductance regulator): ExTRI, NTNU curated; PMID 23325854
- CGA (glycoprotein hormones, alpha polypeptide): ExTRI, GEREDB, NTNU curated; PMID 18403486
- CPS1 (carbamoyl-phosphate synthase 1): ExTRI, NTNU curated; PMID 10562461, 9774647
- CREB1 (cAMP responsive element binding protein 1): GEREDB; PMID 11927185
- CRP (C-reactive protein): ExTRI, NTNU curated; PMID 19624831
- CRYAB (crystallin alpha B): ExTRI, GEREDB, NTNU curated; PMID 17939115
- CSF1R (colony stimulating factor 1 receptor): GEREDB, TRRUST; PMID 11891846, 15118624
- CSH1 (chorionic somatomammotropin hormone 1): ExTRI, NTNU curated; PMID 3004851
- CTLA4 (cytotoxic T-lymphocyte associated protein 4): GEREDB; PMID 10526580
- CYP1A1 (cytochrome P450 family 1 subfamily A member 1): ExTRI, GEREDB, NTNU curated; PMID 2916850, 9512490
- CYP2C8 (cytochrome P450 family 2 subfamily C member 8): ExTRI, GEREDB, NTNU curated; PMID 15933212
- CYP3A7 (cytochrome P450 family 3 subfamily A member 7): ExTRI, NTNU curated; PMID 22253426
- DBH (dopamine beta-hydroxylase): ExTRI, NTNU curated; PMID 7984052
- DEFB1 (defensin beta 1): ExTRI, NTNU curated; PMID 20880987
- DHFR (dihydrofolate reductase): GEREDB; PMID 1491690
- EDN1 (endothelin 1): ExTRI, NTNU curated; PMID 19638349
- FAS (Fas cell surface death receptor): ExTRI, GEREDB, NTNU curated; PMID 15289452, 15590983, 15802531
- FGF2 (fibroblast growth factor 2): ExTRI, GEREDB, NTNU curated; PMID 12853419
- FKBP5 (FKBP prolyl isomerase 5): GEREDB; PMID 12519866, 18524780
- FN1 (fibronectin 1): ExTRI, GEREDB, NTNU curated; PMID 16303956, 3611064
- GFAP (glial fibrillary acidic protein): GEREDB; PMID 7956913
- GNRHR (gonadotropin releasing hormone receptor): ExTRI, NTNU curated; PMID 12644302
- GZMA (granzyme A): HTRI; PMID 17180578
- H1-2 (H1.2 linker histone, cluster member): ExTRI; PMID 8393792
- H6PD (hexose-6-phosphate dehydrogenase/glucose 1-dehydrogenase): ExTRI, NTNU curated; PMID 23125313
- HPN (hepsin): GEREDB; PMID 17016446
- HRH1 (histamine receptor H1): ExTRI, NTNU curated, TRRUST; PMID 24535227
- HSPB2 (heat shock protein family B (small) member 2): ExTRI, GEREDB, NTNU curated; PMID 17939115
- HTR2A (5-hydroxytryptamine receptor 2A): ExTRI, GEREDB, NTNU curated; PMID 11174015, 20941551, 7476030
- IFI16 (interferon gamma inducible protein 16): ExTRI, NTNU curated; PMID 20086048
- IGFBP3 (insulin like growth factor binding protein 3): GEREDB; PMID 16690749
- IL1A (interleukin 1 alpha): CytReg, GEREDB; PMID 10465310, 27076634, 27371733
- IL5 (interleukin 5): CytReg, ExTRI, GEREDB, NTNU curated; PMID 15826950, 18028994
- IP6K3 (inositol hexakisphosphate kinase 3): ExTRI, NTNU curated; PMID 23161582
- IRF8 (interferon regulatory factor 8): GEREDB; PMID 16239257
- ITGB2 (integrin subunit beta 2): GEREDB; PMID 7656158
- KRAS (KRas proto-oncogene, GTPase): ExTRI, NTNU curated; PMID 21784148
- LPL (lipoprotein lipase): GEREDB; PMID 2001346
- MCL1 (MCL1 apoptosis regulator, BCL2 family member): ExTRI, GEREDB, NTNU curated; PMID 20156337
- MPG (N-methylpurine DNA glycosylase): ExTRI, NTNU curated; PMID 8756339
- MT1F (metallothionein 1F): GEREDB; PMID 19575421
- MT2A (metallothionein 2A): ExTRI, NTNU curated; PMID 23508109
- MUC4 (mucin 4, cell surface associated): TRRUST; PMID 11418607
- MYC (MYC proto-oncogene, bHLH transcription factor): ExTRI, NTNU curated; PMID 10976916
- NAT1 (N-acetyltransferase 1): ExTRI, NTNU curated; PMID 22644701
- NAT2 (N-acetyltransferase 2): ExTRI, NTNU curated; PMID 22644701
- NR0B1 (nuclear receptor subfamily 0 group B member 1): ExTRI, NTNU curated; PMID 16857744
- NR1I2 (nuclear receptor subfamily 1 group I member 2): ExTRI, GEREDB, NTNU curated, TRRUST; PMID 12815172, 18332045, 19956653
- NR3C1 (nuclear receptor subfamily 3 group C member 1): ExTRI, HTRI, NTNU curated, TRRUST; PMID 11038247, 14684580, 16263717, 20018896, 20419394, 22516378, 9022717
- PIGR (polymeric immunoglobulin receptor): GEREDB; PMID 19925828
- PLA2G4A (phospholipase A2 group IVA): ExTRI, HTRI, NTNU curated; PMID 17901074
- PMAIP1 (phorbol-12-myristate-13-acetate-induced protein 1): ExTRI, GEREDB, NTNU curated; PMID 20156337
- PNRC1 (proline rich nuclear receptor coactivator 1): TRRUST; PMID 10894149
- PPIG (peptidylprolyl isomerase G): TRRUST; PMID 20482443
- PTH (parathyroid hormone): ExTRI, NTNU curated; PMID 12370121
- PTHLH (parathyroid hormone like hormone): ExTRI, GEREDB, NTNU curated; PMID 9397964
- RAF1 (Raf-1 proto-oncogene, serine/threonine kinase): ExTRI, NTNU curated; PMID 21784148
- REG1A (regenerating family member 1 alpha): GEREDB; PMID 9060590
- RLN1 (relaxin 1): DoRothEA-A, HTRI, TRRUST; PMID 15149733
- RPS6KA5 (ribosomal protein S6 kinase A5): ExTRI, NTNU curated; PMID 23831393
- SLC14A2 (solute carrier family 14 member 2): ExTRI, NTNU curated; PMID 11934695
- SLC19A2 (solute carrier family 19 member 2): GOA; PMID 17081986
- SLC2A1 (solute carrier family 2 member 1): GEREDB; PMID 10199793
- SLC2A3 (solute carrier family 2 member 3): GEREDB; PMID 10199793
- SLC30A2 (solute carrier family 30 member 2): ExTRI, NTNU curated; PMID 20133611
- SLC37A4 (solute carrier family 37 member 4): ExTRI, NTNU curated; PMID 14597389
- SLC5A1 (solute carrier family 5 member 1): ExTRI, NTNU curated; PMID 21222652
- SLPI (secretory leukocyte peptidase inhibitor): ExTRI, NTNU curated; PMID 15464020
- SP3 (Sp3 transcription factor): ExTRI, NTNU curated; PMID 23512717
- SPP1 (secreted phosphoprotein 1): TRRUST; PMID 11126367
- SST (somatostatin): ExTRI, NTNU curated; PMID 7914402
- TDO2 (tryptophan 2,3-dioxygenase): ExTRI, GEREDB, NTNU curated, SIGNOR; PMID 16272140, 17622221, 19003156
- TGFB2 (transforming growth factor beta 2): GEREDB; PMID 7883868
- VEGFD (vascular endothelial growth factor D): HTRI; PMID 18199540
- VLDLR (very low density lipoprotein receptor): ExTRI, NTNU curated; PMID 11960750
